Chlordan (part 3 of 3)
Gadus morhua, Comparative Toxicogenomics Database, MeSH D002706

- [Aroclors co-treated with Hydrocarbons, Chlorinated co-treated with Hexachlorocyclohexane co-treated with Toxaphene co-treated with Chlordan] results in increased expression of R3HCC1L mRNA (PMID 37528559)
- [Aroclors co-treated with Hydrocarbons, Chlorinated co-treated with Hexachlorocyclohexane co-treated with Toxaphene co-treated with Chlordan] results in decreased expression of RAD9A mRNA (PMID 37528559)
- [Aroclors co-treated with Hydrocarbons, Chlorinated co-treated with Hexachlorocyclohexane co-treated with Toxaphene co-treated with Chlordan] results in increased expression of RANBP1 mRNA (PMID 37528559)
- [Aroclors co-treated with Hydrocarbons, Chlorinated co-treated with Hexachlorocyclohexane co-treated with Toxaphene co-treated with Chlordan] results in decreased expression of RBM18 mRNA (PMID 37528559)
- [Aroclors co-treated with Hydrocarbons, Chlorinated co-treated with Hexachlorocyclohexane co-treated with Toxaphene co-treated with Chlordan] results in decreased expression of RBM25B mRNA (PMID 37528559)
- [Aroclors co-treated with Hydrocarbons, Chlorinated co-treated with Hexachlorocyclohexane co-treated with Toxaphene co-treated with Chlordan] results in increased expression of RBM28 mRNA (PMID 37528559)
- [Aroclors co-treated with Hydrocarbons, Chlorinated co-treated with Hexachlorocyclohexane co-treated with Toxaphene co-treated with Chlordan] results in decreased expression of RBM5 mRNA (PMID 37528559)
- [Aroclors co-treated with Hydrocarbons, Chlorinated co-treated with Hexachlorocyclohexane co-treated with Toxaphene co-treated with Chlordan] results in decreased expression of RCOR1 mRNA (PMID 37528559)
- [Aroclors co-treated with Hydrocarbons, Chlorinated co-treated with Hexachlorocyclohexane co-treated with Toxaphene co-treated with Chlordan] results in increased expression of RIOX1 mRNA (PMID 37528559)
- [Aroclors co-treated with Hydrocarbons, Chlorinated co-treated with Hexachlorocyclohexane co-treated with Toxaphene co-treated with Chlordan] results in increased expression of RMC1 mRNA (PMID 37528559)
- [Aroclors co-treated with Hydrocarbons, Chlorinated co-treated with Hexachlorocyclohexane co-treated with Toxaphene co-treated with Chlordan] results in increased expression of RPA1 mRNA (PMID 37528559)
- [Aroclors co-treated with Hydrocarbons, Chlorinated co-treated with Hexachlorocyclohexane co-treated with Toxaphene co-treated with Chlordan] results in increased expression of RPN1 mRNA (PMID 37528559)
- [Aroclors co-treated with Hydrocarbons, Chlorinated co-treated with Hexachlorocyclohexane co-treated with Toxaphene co-treated with Chlordan] results in increased expression of RPN2 mRNA (PMID 37528559)
- [Aroclors co-treated with Hydrocarbons, Chlorinated co-treated with Hexachlorocyclohexane co-treated with Toxaphene co-treated with Chlordan] results in increased expression of RRAGCB mRNA (PMID 37528559)
- [Aroclors co-treated with Hydrocarbons, Chlorinated co-treated with Hexachlorocyclohexane co-treated with Toxaphene co-treated with Chlordan] results in increased expression of RRP12 mRNA (PMID 37528559)
- [Aroclors co-treated with Hydrocarbons, Chlorinated co-treated with Hexachlorocyclohexane co-treated with Toxaphene co-treated with Chlordan] results in increased expression of RRP1B mRNA (PMID 37528559)
- [Aroclors co-treated with Hydrocarbons, Chlorinated co-treated with Hexachlorocyclohexane co-treated with Toxaphene co-treated with Chlordan] results in increased expression of RSL1D1 mRNA (PMID 37528559)
- [Aroclors co-treated with Hydrocarbons, Chlorinated co-treated with Hexachlorocyclohexane co-treated with Toxaphene co-treated with Chlordan] results in decreased expression of RSRC2 mRNA (PMID 37528559)
- [Aroclors co-treated with Hydrocarbons, Chlorinated co-treated with Hexachlorocyclohexane co-treated with Toxaphene co-treated with Chlordan] results in decreased expression of SAFB mRNA (PMID 37528559)
- [Aroclors co-treated with Hydrocarbons, Chlorinated co-treated with Hexachlorocyclohexane co-treated with Toxaphene co-treated with Chlordan] results in increased expression of SAMM50L mRNA (PMID 37528559)
- [Aroclors co-treated with Hydrocarbons, Chlorinated co-treated with Hexachlorocyclohexane co-treated with Toxaphene co-treated with Chlordan] results in increased expression of SARS1 mRNA (PMID 37528559)
- [Aroclors co-treated with Hydrocarbons, Chlorinated co-treated with Hexachlorocyclohexane co-treated with Toxaphene co-treated with Chlordan] results in increased expression of SART3 mRNA (PMID 37528559)
- [Aroclors co-treated with Hydrocarbons, Chlorinated co-treated with Hexachlorocyclohexane co-treated with Toxaphene co-treated with Chlordan] results in increased expression of SCARB1 mRNA (PMID 37528559)
- [Aroclors co-treated with Hydrocarbons, Chlorinated co-treated with Hexachlorocyclohexane co-treated with Toxaphene co-treated with Chlordan] results in increased expression of SEL1L mRNA (PMID 37528559)
- [Aroclors co-treated with Hydrocarbons, Chlorinated co-treated with Hexachlorocyclohexane co-treated with Toxaphene co-treated with Chlordan] results in increased expression of SELENOI mRNA (PMID 37528559)
- [Aroclors co-treated with Hydrocarbons, Chlorinated co-treated with Hexachlorocyclohexane co-treated with Toxaphene co-treated with Chlordan] results in increased expression of SELENOO1 mRNA (PMID 37528559)
- [Aroclors co-treated with Hydrocarbons, Chlorinated co-treated with Hexachlorocyclohexane co-treated with Toxaphene co-treated with Chlordan] results in decreased expression of SF1 mRNA (PMID 37528559)
- [Aroclors co-treated with Hydrocarbons, Chlorinated co-treated with Hexachlorocyclohexane co-treated with Toxaphene co-treated with Chlordan] results in increased expression of SF3A2 mRNA (PMID 37528559)
- [Aroclors co-treated with Hydrocarbons, Chlorinated co-treated with Hexachlorocyclohexane co-treated with Toxaphene co-treated with Chlordan] results in decreased expression of SF3B1 mRNA (PMID 37528559)
- [Aroclors co-treated with Hydrocarbons, Chlorinated co-treated with Hexachlorocyclohexane co-treated with Toxaphene co-treated with Chlordan] results in increased expression of SF3B3 mRNA (PMID 37528559)
- [Aroclors co-treated with Hydrocarbons, Chlorinated co-treated with Hexachlorocyclohexane co-treated with Toxaphene co-treated with Chlordan] results in decreased expression of SFSWAP mRNA (PMID 37528559)
- [Aroclors co-treated with Hydrocarbons, Chlorinated co-treated with Hexachlorocyclohexane co-treated with Toxaphene co-treated with Chlordan] results in decreased expression of SGSM3 mRNA (PMID 37528559)
- [Aroclors co-treated with Hydrocarbons, Chlorinated co-treated with Hexachlorocyclohexane co-treated with Toxaphene co-treated with Chlordan] results in decreased expression of SH3PXD2B mRNA (PMID 37528559)
- [Aroclors co-treated with Hydrocarbons, Chlorinated co-treated with Hexachlorocyclohexane co-treated with Toxaphene co-treated with Chlordan] results in decreased expression of SLC12A3 mRNA (PMID 37528559)
- [Aroclors co-treated with Hydrocarbons, Chlorinated co-treated with Hexachlorocyclohexane co-treated with Toxaphene co-treated with Chlordan] results in decreased expression of SLC1A1 mRNA (PMID 37528559)
- [Aroclors co-treated with Hydrocarbons, Chlorinated co-treated with Hexachlorocyclohexane co-treated with Toxaphene co-treated with Chlordan] results in decreased expression of SLC2A11L mRNA (PMID 37528559)
- [Aroclors co-treated with Hydrocarbons, Chlorinated co-treated with Hexachlorocyclohexane co-treated with Toxaphene co-treated with Chlordan] results in decreased expression of SLC2A9L1 mRNA (PMID 37528559)
- [Aroclors co-treated with Hydrocarbons, Chlorinated co-treated with Hexachlorocyclohexane co-treated with Toxaphene co-treated with Chlordan] results in increased expression of SLC33A1 mRNA (PMID 37528559)
- [Aroclors co-treated with Hydrocarbons, Chlorinated co-treated with Hexachlorocyclohexane co-treated with Toxaphene co-treated with Chlordan] results in increased expression of SLC37A2 mRNA (PMID 37528559)
- [Aroclors co-treated with Hydrocarbons, Chlorinated co-treated with Hexachlorocyclohexane co-treated with Toxaphene co-treated with Chlordan] results in increased expression of SLC49A4 mRNA (PMID 37528559)
- [Aroclors co-treated with Hydrocarbons, Chlorinated co-treated with Hexachlorocyclohexane co-treated with Toxaphene co-treated with Chlordan] results in decreased expression of SLC6A14 mRNA (PMID 37528559)
- [Aroclors co-treated with Hydrocarbons, Chlorinated co-treated with Hexachlorocyclohexane co-treated with Toxaphene co-treated with Chlordan] results in decreased expression of SLCO2A1 mRNA (PMID 37528559)
- [Aroclors co-treated with Hydrocarbons, Chlorinated co-treated with Hexachlorocyclohexane co-treated with Toxaphene co-treated with Chlordan] results in increased expression of SMC3 mRNA (PMID 37528559)
- [Aroclors co-treated with Hydrocarbons, Chlorinated co-treated with Hexachlorocyclohexane co-treated with Toxaphene co-treated with Chlordan] results in increased expression of SNRNP200 mRNA (PMID 37528559)
- [Aroclors co-treated with Hydrocarbons, Chlorinated co-treated with Hexachlorocyclohexane co-treated with Toxaphene co-treated with Chlordan] results in increased expression of SNW1 mRNA (PMID 37528559)
- [Aroclors co-treated with Hydrocarbons, Chlorinated co-treated with Hexachlorocyclohexane co-treated with Toxaphene co-treated with Chlordan] results in decreased expression of SNX14 mRNA (PMID 37528559)
- [Aroclors co-treated with Hydrocarbons, Chlorinated co-treated with Hexachlorocyclohexane co-treated with Toxaphene co-treated with Chlordan] results in increased expression of SNX27A mRNA (PMID 37528559)
- [Aroclors co-treated with Hydrocarbons, Chlorinated co-treated with Hexachlorocyclohexane co-treated with Toxaphene co-treated with Chlordan] results in increased expression of SQLEA mRNA (PMID 37528559)
- [Aroclors co-treated with Hydrocarbons, Chlorinated co-treated with Hexachlorocyclohexane co-treated with Toxaphene co-treated with Chlordan] results in increased expression of SRP68 mRNA (PMID 37528559)
- [Aroclors co-treated with Hydrocarbons, Chlorinated co-treated with Hexachlorocyclohexane co-treated with Toxaphene co-treated with Chlordan] results in decreased expression of SRRD mRNA (PMID 37528559)
- [Aroclors co-treated with Hydrocarbons, Chlorinated co-treated with Hexachlorocyclohexane co-treated with Toxaphene co-treated with Chlordan] results in decreased expression of SRRT mRNA (PMID 37528559)
- [Aroclors co-treated with Hydrocarbons, Chlorinated co-treated with Hexachlorocyclohexane co-treated with Toxaphene co-treated with Chlordan] results in decreased expression of SRSF11 mRNA (PMID 37528559)
- [Aroclors co-treated with Hydrocarbons, Chlorinated co-treated with Hexachlorocyclohexane co-treated with Toxaphene co-treated with Chlordan] results in increased expression of SSB mRNA (PMID 37528559)
- [Aroclors co-treated with Hydrocarbons, Chlorinated co-treated with Hexachlorocyclohexane co-treated with Toxaphene co-treated with Chlordan] results in increased expression of STARD3 mRNA (PMID 37528559)
- [Aroclors co-treated with Hydrocarbons, Chlorinated co-treated with Hexachlorocyclohexane co-treated with Toxaphene co-treated with Chlordan] results in increased expression of STIP1 mRNA (PMID 37528559)
- [Aroclors co-treated with Hydrocarbons, Chlorinated co-treated with Hexachlorocyclohexane co-treated with Toxaphene co-treated with Chlordan] results in decreased expression of STS mRNA (PMID 37528559)
- [Aroclors co-treated with Hydrocarbons, Chlorinated co-treated with Hexachlorocyclohexane co-treated with Toxaphene co-treated with Chlordan] results in decreased expression of SULT3ST1 mRNA (PMID 37528559)
- [Aroclors co-treated with Hydrocarbons, Chlorinated co-treated with Hexachlorocyclohexane co-treated with Toxaphene co-treated with Chlordan] results in increased expression of SUPV3L1 mRNA (PMID 37528559)
- [Aroclors co-treated with Hydrocarbons, Chlorinated co-treated with Hexachlorocyclohexane co-treated with Toxaphene co-treated with Chlordan] results in increased expression of SYMPK mRNA (PMID 37528559)
- [Aroclors co-treated with Hydrocarbons, Chlorinated co-treated with Hexachlorocyclohexane co-treated with Toxaphene co-treated with Chlordan] results in increased expression of SYNCRIP mRNA (PMID 37528559)
- [Aroclors co-treated with Hydrocarbons, Chlorinated co-treated with Hexachlorocyclohexane co-treated with Toxaphene co-treated with Chlordan] results in decreased expression of SYTL4 mRNA (PMID 37528559)
- [Aroclors co-treated with Hydrocarbons, Chlorinated co-treated with Hexachlorocyclohexane co-treated with Toxaphene co-treated with Chlordan] results in decreased expression of TADA2A mRNA (PMID 37528559)
- [Aroclors co-treated with Hydrocarbons, Chlorinated co-treated with Hexachlorocyclohexane co-treated with Toxaphene co-treated with Chlordan] results in decreased expression of TAF6L mRNA (PMID 37528559)
- [Aroclors co-treated with Hydrocarbons, Chlorinated co-treated with Hexachlorocyclohexane co-treated with Toxaphene co-treated with Chlordan] results in increased expression of TARS1 mRNA (PMID 37528559)
- [Aroclors co-treated with Hydrocarbons, Chlorinated co-treated with Hexachlorocyclohexane co-treated with Toxaphene co-treated with Chlordan] results in decreased expression of TBCK mRNA (PMID 37528559)
- [Aroclors co-treated with Hydrocarbons, Chlorinated co-treated with Hexachlorocyclohexane co-treated with Toxaphene co-treated with Chlordan] results in increased expression of TBL3 mRNA (PMID 37528559)
- [Aroclors co-treated with Hydrocarbons, Chlorinated co-treated with Hexachlorocyclohexane co-treated with Toxaphene co-treated with Chlordan] results in decreased expression of TDH mRNA (PMID 37528559)
- [Aroclors co-treated with Hydrocarbons, Chlorinated co-treated with Hexachlorocyclohexane co-treated with Toxaphene co-treated with Chlordan] results in increased expression of TFAM mRNA (PMID 37528559)
- [Aroclors co-treated with Hydrocarbons, Chlorinated co-treated with Hexachlorocyclohexane co-treated with Toxaphene co-treated with Chlordan] results in increased expression of TFEB mRNA (PMID 37528559)
- [Aroclors co-treated with Hydrocarbons, Chlorinated co-treated with Hexachlorocyclohexane co-treated with Toxaphene co-treated with Chlordan] results in decreased expression of TGM8 mRNA (PMID 37528559)
- [Aroclors co-treated with Hydrocarbons, Chlorinated co-treated with Hexachlorocyclohexane co-treated with Toxaphene co-treated with Chlordan] results in decreased expression of THA1 mRNA (PMID 37528559)
- [Aroclors co-treated with Hydrocarbons, Chlorinated co-treated with Hexachlorocyclohexane co-treated with Toxaphene co-treated with Chlordan] results in increased expression of THUMPD1 mRNA (PMID 37528559)
- [Aroclors co-treated with Hydrocarbons, Chlorinated co-treated with Hexachlorocyclohexane co-treated with Toxaphene co-treated with Chlordan] results in decreased expression of TK2 mRNA (PMID 37528559)
- [Aroclors co-treated with Hydrocarbons, Chlorinated co-treated with Hexachlorocyclohexane co-treated with Toxaphene co-treated with Chlordan] results in decreased expression of TM2D1 mRNA (PMID 37528559)
- [Aroclors co-treated with Hydrocarbons, Chlorinated co-treated with Hexachlorocyclohexane co-treated with Toxaphene co-treated with Chlordan] results in increased expression of TMED10 mRNA (PMID 37528559)
- [Aroclors co-treated with Hydrocarbons, Chlorinated co-treated with Hexachlorocyclohexane co-treated with Toxaphene co-treated with Chlordan] results in increased expression of TMEM19 mRNA (PMID 37528559)
- [Aroclors co-treated with Hydrocarbons, Chlorinated co-treated with Hexachlorocyclohexane co-treated with Toxaphene co-treated with Chlordan] results in decreased expression of TMEM269 mRNA (PMID 37528559)
- [Aroclors co-treated with Hydrocarbons, Chlorinated co-treated with Hexachlorocyclohexane co-treated with Toxaphene co-treated with Chlordan] results in increased expression of TMEM39A mRNA (PMID 37528559)
- [Aroclors co-treated with Hydrocarbons, Chlorinated co-treated with Hexachlorocyclohexane co-treated with Toxaphene co-treated with Chlordan] results in increased expression of TMEM62 mRNA (PMID 37528559)
- [Aroclors co-treated with Hydrocarbons, Chlorinated co-treated with Hexachlorocyclohexane co-treated with Toxaphene co-treated with Chlordan] results in increased expression of TMEM87B mRNA (PMID 37528559)
- [Aroclors co-treated with Hydrocarbons, Chlorinated co-treated with Hexachlorocyclohexane co-treated with Toxaphene co-treated with Chlordan] results in increased expression of TOMM22 mRNA (PMID 37528559)
- [Aroclors co-treated with Hydrocarbons, Chlorinated co-treated with Hexachlorocyclohexane co-treated with Toxaphene co-treated with Chlordan] results in increased expression of TRIP4 mRNA (PMID 37528559)
- [Aroclors co-treated with Hydrocarbons, Chlorinated co-treated with Hexachlorocyclohexane co-treated with Toxaphene co-treated with Chlordan] results in increased expression of TRMT2A mRNA (PMID 37528559)
- [Aroclors co-treated with Hydrocarbons, Chlorinated co-treated with Hexachlorocyclohexane co-treated with Toxaphene co-treated with Chlordan] results in increased expression of TSPAN36 mRNA (PMID 37528559)
- [Aroclors co-treated with Hydrocarbons, Chlorinated co-treated with Hexachlorocyclohexane co-treated with Toxaphene co-treated with Chlordan] results in decreased expression of TTC17 mRNA (PMID 37528559)
- [Aroclors co-treated with Hydrocarbons, Chlorinated co-treated with Hexachlorocyclohexane co-treated with Toxaphene co-treated with Chlordan] results in increased expression of TTC27 mRNA (PMID 37528559)
- [Aroclors co-treated with Hydrocarbons, Chlorinated co-treated with Hexachlorocyclohexane co-treated with Toxaphene co-treated with Chlordan] results in increased expression of TUBB5 mRNA (PMID 37528559)
- [Aroclors co-treated with Hydrocarbons, Chlorinated co-treated with Hexachlorocyclohexane co-treated with Toxaphene co-treated with Chlordan] results in decreased expression of TXNDC5 mRNA (PMID 37528559)
- [Aroclors co-treated with Hydrocarbons, Chlorinated co-treated with Hexachlorocyclohexane co-treated with Toxaphene co-treated with Chlordan] results in decreased expression of U2SURP mRNA (PMID 37528559)
- [Aroclors co-treated with Hydrocarbons, Chlorinated co-treated with Hexachlorocyclohexane co-treated with Toxaphene co-treated with Chlordan] results in decreased expression of UBAP2A mRNA (PMID 37528559)
- [Aroclors co-treated with Hydrocarbons, Chlorinated co-treated with Hexachlorocyclohexane co-treated with Toxaphene co-treated with Chlordan] results in increased expression of UBE2G1B mRNA (PMID 37528559)
- [Aroclors co-treated with Hydrocarbons, Chlorinated co-treated with Hexachlorocyclohexane co-treated with Toxaphene co-treated with Chlordan] results in increased expression of UGGT1 mRNA (PMID 37528559)
- [Aroclors co-treated with Hydrocarbons, Chlorinated co-treated with Hexachlorocyclohexane co-treated with Toxaphene co-treated with Chlordan] results in decreased expression of UGL mRNA (PMID 37528559)
- [Aroclors co-treated with Hydrocarbons, Chlorinated co-treated with Hexachlorocyclohexane co-treated with Toxaphene co-treated with Chlordan] results in increased expression of UNC93B1 mRNA (PMID 37528559)
- [Aroclors co-treated with Hydrocarbons, Chlorinated co-treated with Hexachlorocyclohexane co-treated with Toxaphene co-treated with Chlordan] results in increased expression of USP10 mRNA (PMID 37528559)
- [Aroclors co-treated with Hydrocarbons, Chlorinated co-treated with Hexachlorocyclohexane co-treated with Toxaphene co-treated with Chlordan] results in increased expression of USP14 mRNA (PMID 37528559)
- [Aroclors co-treated with Hydrocarbons, Chlorinated co-treated with Hexachlorocyclohexane co-treated with Toxaphene co-treated with Chlordan] results in increased expression of UTP15 mRNA (PMID 37528559)
- [Aroclors co-treated with Hydrocarbons, Chlorinated co-treated with Hexachlorocyclohexane co-treated with Toxaphene co-treated with Chlordan] results in increased expression of UTP4 mRNA (PMID 37528559)
- [Aroclors co-treated with Hydrocarbons, Chlorinated co-treated with Hexachlorocyclohexane co-treated with Toxaphene co-treated with Chlordan] results in increased expression of UTP6 mRNA (PMID 37528559)
- [Aroclors co-treated with Hydrocarbons, Chlorinated co-treated with Hexachlorocyclohexane co-treated with Toxaphene co-treated with Chlordan] results in increased expression of VARS1 mRNA (PMID 37528559)
- [Aroclors co-treated with Hydrocarbons, Chlorinated co-treated with Hexachlorocyclohexane co-treated with Toxaphene co-treated with Chlordan] results in increased expression of VAT1 mRNA (PMID 37528559)
- [Aroclors co-treated with Hydrocarbons, Chlorinated co-treated with Hexachlorocyclohexane co-treated with Toxaphene co-treated with Chlordan] results in increased expression of VDAC1 mRNA (PMID 37528559)
- [Aroclors co-treated with Hydrocarbons, Chlorinated co-treated with Hexachlorocyclohexane co-treated with Toxaphene co-treated with Chlordan] results in increased expression of VMP1 mRNA (PMID 37528559)
- [Aroclors co-treated with Hydrocarbons, Chlorinated co-treated with Hexachlorocyclohexane co-treated with Toxaphene co-treated with Chlordan] results in increased expression of VPS18 mRNA (PMID 37528559)
- [Aroclors co-treated with Hydrocarbons, Chlorinated co-treated with Hexachlorocyclohexane co-treated with Toxaphene co-treated with Chlordan] results in increased expression of VPS26A mRNA (PMID 37528559)
- [Aroclors co-treated with Hydrocarbons, Chlorinated co-treated with Hexachlorocyclohexane co-treated with Toxaphene co-treated with Chlordan] results in increased expression of VPS35 mRNA (PMID 37528559)
- [Aroclors co-treated with Hydrocarbons, Chlorinated co-treated with Hexachlorocyclohexane co-treated with Toxaphene co-treated with Chlordan] results in increased expression of VPS50 mRNA (PMID 37528559)
- [Aroclors co-treated with Hydrocarbons, Chlorinated co-treated with Hexachlorocyclohexane co-treated with Toxaphene co-treated with Chlordan] results in increased expression of WARS1 mRNA (PMID 37528559)
- [Aroclors co-treated with Hydrocarbons, Chlorinated co-treated with Hexachlorocyclohexane co-treated with Toxaphene co-treated with Chlordan] results in decreased expression of WASHC2C mRNA (PMID 37528559)
- [Aroclors co-treated with Hydrocarbons, Chlorinated co-treated with Hexachlorocyclohexane co-treated with Toxaphene co-treated with Chlordan] results in decreased expression of WDR25 mRNA (PMID 37528559)
- [Aroclors co-treated with Hydrocarbons, Chlorinated co-treated with Hexachlorocyclohexane co-treated with Toxaphene co-treated with Chlordan] results in increased expression of WDR3 mRNA (PMID 37528559)
- [Aroclors co-treated with Hydrocarbons, Chlorinated co-treated with Hexachlorocyclohexane co-treated with Toxaphene co-treated with Chlordan] results in increased expression of WDR43 mRNA (PMID 37528559)
- [Aroclors co-treated with Hydrocarbons, Chlorinated co-treated with Hexachlorocyclohexane co-treated with Toxaphene co-treated with Chlordan] results in increased expression of WDR46 mRNA (PMID 37528559)
- [Aroclors co-treated with Hydrocarbons, Chlorinated co-treated with Hexachlorocyclohexane co-treated with Toxaphene co-treated with Chlordan] results in decreased expression of WDR59 mRNA (PMID 37528559)
- [Aroclors co-treated with Hydrocarbons, Chlorinated co-treated with Hexachlorocyclohexane co-treated with Toxaphene co-treated with Chlordan] results in increased expression of WDR77 mRNA (PMID 37528559)
- [Aroclors co-treated with Hydrocarbons, Chlorinated co-treated with Hexachlorocyclohexane co-treated with Toxaphene co-treated with Chlordan] results in increased expression of XAB2 mRNA (PMID 37528559)
- [Aroclors co-treated with Hydrocarbons, Chlorinated co-treated with Hexachlorocyclohexane co-treated with Toxaphene co-treated with Chlordan] results in increased expression of XPOT mRNA (PMID 37528559)
- [Aroclors co-treated with Hydrocarbons, Chlorinated co-treated with Hexachlorocyclohexane co-treated with Toxaphene co-treated with Chlordan] results in increased expression of ZCCHC4 mRNA (PMID 37528559)
- [Aroclors co-treated with Hydrocarbons, Chlorinated co-treated with Hexachlorocyclohexane co-treated with Toxaphene co-treated with Chlordan] results in increased expression of ZMPSTE24 mRNA (PMID 37528559)
- [Aroclors co-treated with Hydrocarbons, Chlorinated co-treated with Hexachlorocyclohexane co-treated with Toxaphene co-treated with Chlordan] results in decreased expression of ZMYND8 mRNA (PMID 37528559)
- [Aroclors co-treated with Hydrocarbons, Chlorinated co-treated with Hexachlorocyclohexane co-treated with Toxaphene co-treated with Chlordan] results in decreased expression of ZNF276 mRNA (PMID 37528559)
- [Aroclors co-treated with Hydrocarbons, Chlorinated co-treated with Hexachlorocyclohexane co-treated with Toxaphene co-treated with Chlordan] results in decreased expression of ZNF341 mRNA (PMID 37528559)
- [Aroclors co-treated with Hydrocarbons, Chlorinated co-treated with Hexachlorocyclohexane co-treated with Toxaphene co-treated with Chlordan] results in increased expression of ZW10 mRNA (PMID 37528559)
